Ortholog: small nucleolar RNA SNR8
KEGG ortholog K26478
Symbol: SNR8

Functional classification
- KEGG Orthology (KO) > Brite Hierarchies > Protein families: genetic information processing > Ribosome biogenesis
- KEGG Orthology (KO) > Brite Hierarchies > RNA family > Non-coding RNAs
- Ribosome biogenesis > Related small nucleolar RNAs > Box H/ACA snoRNAs > SnoRNAs act as guides for pseudouridynation
- Non-coding RNAs > Small nucleolar RNA

Genes in model organisms
- Saccharomyces cerevisiae (budding yeast): SNR8

References
- Torchet C et al. The complete set of H/ACA snoRNAs that guide rRNA pseudouridylations in Saccharomyces cerevisiae. RNA 11:928-38 (2005) PMID:15923376
